RHEA:85075: augustate + 3 reduced [NADPH--hemoprotein reductase] + 3 O2 = medicagenate + 3 oxidized [NADPH--hemoprotein reductase] + 4 H2O + 4 H(+)

Left side:
- augustate: CHEBI:234187; formula C30H47O4, charge -1; SMILES CC1(C)CC[C@]2(C(=O)[O-])CC[C@]3(C)C(=CC[C@@H]4[C@@]5(C)C[C@H](O)[C@H](O)C(C)(C)[C@@H]5CC[C@]43C)[C@@H]2C1
- 3 x reduced [NADPH--hemoprotein reductase]: GENERIC:11964; reactive part FMNH2 (CHEBI:57618)
- 3 x O2 [dioxygen]: CHEBI:15379; formula O2, charge 0; SMILES O=O
Right side:
- medicagenate: CHEBI:234188; formula C30H44O6, charge -2; SMILES CC1(C)CC[C@]2(C(=O)[O-])CC[C@]3(C)C(=CC[C@@H]4[C@@]5(C)C[C@H](O)[C@H](O)[C@@](C)(C(=O)[O-])[C@@H]5CC[C@]43C)[C@@H]2C1
- 3 x oxidized [NADPH--hemoprotein reductase]: GENERIC:11965; reactive part FMN (CHEBI:58210)
- 4 x H2O [water]: CHEBI:15377; formula H2O, charge 0; SMILES O
- 4 x H(+) [hydron]: CHEBI:15378; formula H, charge 1; SMILES [H+]
Reaction SMILES (left to right): [H][C@]12CC=C3[C@]4([H])CC(C)(C)CC[C@]4(C(=O)[O-])CC[C@@]3(C)[C@]1(C)CC[C@@]1([H])C(C)(C)[C@@H](O)[C@@H](O)C[C@]21C.CC1=C(C)C=C2C(=C1)NC1=C(NC(=O)NC1=O)N2C[C@H](O)[C@H](O)[C@H](O)COP(=O)([O-])[O-].CC1=C(C)C=C2C(=C1)NC1=C(NC(=O)NC1=O)N2C[C@H](O)[C@H](O)[C@H](O)COP(=O)([O-])[O-].CC1=C(C)C=C2C(=C1)NC1=C(NC(=O)NC1=O)N2C[C@H](O)[C@H](O)[C@H](O)COP(=O)([O-])[O-].O=O.O=O.O=O>>[H][C@]12CC=C3[C@]4([H])CC(C)(C)CC[C@]4(C(=O)[O-])CC[C@@]3(C)[C@]1(C)CC[C@]1([H])[C@]2(C)C[C@H](O)[C@H](O)[C@@]1(C)C(=O)[O-].CC1=C(C)C=C2C(=C1)/N=C1/C(=O)[N-]C(=O)N=C1N2C[C@H](O)[C@H](O)[C@H](O)COP(=O)([O-])[O-].CC1=C(C)C=C2C(=C1)/N=C1/C(=O)[N-]C(=O)N=C1N2C[C@H](O)[C@H](O)[C@H](O)COP(=O)([O-])[O-].CC1=C(C)C=C2C(=C1)/N=C1/C(=O)[N-]C(=O)N=C1N2C[C@H](O)[C@H](O)[C@H](O)COP(=O)([O-])[O-].[H]O[H].[H]O[H].[H]O[H].[H]O[H].[H+].[H+].[H+].[H+]
Status: approved, chemically balanced.

Literature: PMID:32424305
